Pathway figure: The end replication and protection problems
Paper: Convergence of The Nobel Fields of Telomere Biology and DNA Repair. Elise Fouquerel, et al. Photochem Photobiol. ;93(1):229-237. PMC5315637, F2
Text mining of the figure suggests these Homo sapiens genes: ENG, TP53, ATR

Caption: The end replication and protection problems. In somatic cells each round of cell division leads to telomere shortening due to the inability of the replication machinery to complete replication of the lagging strand (end replication problem). When telomeres become critically short they are unable to form the protective t-loop which triggers a DNA damage response due to the telomere uncapping (end protection problem). In normal cells this results in cell senescence or cell death. However, in p53 defective cells telomere uncapping leads to chromosome end-to-end fusions and genomic instability and ultimately cell crisis. Survivors that overcome crisis do so by up-regulating telomerase (90% of cancer cells) or by activating the alternative lengthening of telomeres pathway (ALT, 10% of cancer cells) to maintain telomere lengths.
